Possible Homo sapiens genes, matched automatically to the figure's text: INSR, NEDD4, MLPH, RPS27A

Caption: Sixteen genes associated with enzastaurin response were established by pathway analyses and prediction of drug response using an eight-gene signature. (A) Sixteen genes (blue circle) associated with enzastaurin response and PKC (red circle) belonged to the same signal pathway. (B) Principal component analysis based on the eight-gene profile correctly distinguished the sensitive cells from the resistant ones. The colour reproduction of this figure is available at the British Journal of Cancer online.
Paper: Enzastaurin has anti-tumour effects in lung cancers with overexpressed JAK pathway molecules. T Shimokawa, et al. Br J Cancer. 2012 Feb 28;106(5):867-875. PMC3305973, Figure 2
Pathway figure: Sixteen genes associated with enzastaurin response were established by pathway analyses and prediction of drug response using an eight-gene signature
